KIF2A (Homo sapiens): relations recorded in Comparative Toxicogenomics Database
Gene-to-gene relations here were derived automatically, often by joining two papers through a shared chemical. They need not mean that one gene acts on the other.

KIF2A has its state changed by ABCB1 [PMID 25728017, 28903495]; ALAD [PMID 16341691, 19515364, 20510440, 28903495, 30025905, 30081045]; ALDH2 [PMID 28212632, 28903495]; BACH1 [PMID 28903495, 36096218]; GCLM [PMID 25728017, 28903495]; GSTT1 [PMID 25728017, 28903495]; HECTD4 [PMID 28212632, 28903495]; MT2A [PMID 22005883, 28903495]; MYL2 [PMID 28212632, 28903495]; SLC11A2 [PMID 25483413, 28903495]; SLC4A7 [PMID 17687451, 28903495]; STIM1 [PMID 24953315, 28903495]; TRPC1 [PMID 24953315, 28903495]; VDR [PMID 19515364, 20692022, 23433214, 28903495].
KIF2A is affected by 2-methylcholine [PMID 21179406]; CGP 52608 [PMID 28238834]; FR900359 [PMID 37730182]; acrolein [PMID 32699268]; aflatoxin B1 [PMID 20106945, 22100608, 27153756]; all-trans-retinoic acid [PMID 15498508, 33167477]; alpha-pinene [PMID 32699268]; aristolochic acid A [PMID 33212167]; benzo[a]pyrene [PMID 27901495, 32234424]; benzo[a]pyrene diol epoxide I [PMID 19150397, 20382639]; bisphenol A [PMID 30980863, 37567409]; copper(II) sulfate [PMID 19549813]; cyclosporin A [PMID 20106945, 25562108]; formaldehyde [PMID 20655997]; hydrogen peroxide [PMID 20044591]; ivermectin [PMID 32959892]; lead(0) [PMID 28903495]; lycopene [PMID 16886892]; nickel atom [PMID 25583101]; ozone [PMID 32699268]; phenobarbital [PMID 19159669, 23091169]; quercetin [PMID 21632981]; ribonucleotide; sodium arsenite [PMID 22714537]; tamibarotene [PMID 15498508].
KIF2A is affected by valproic acid [PMID 23179753, 25979313, 29154799]; volatile organic compound [PMID 32699268].
KIF2A is in a complex with RORA.